Reaction: H(+) (MNXM1) [side 1] + dodecanoate (MNXM402) [side 2] + ADP (MNXM40333) [side 1] + phosphate (MNXM9) [side 1] = ATP (MNXM3) [side 1] + dodecanoate (MNXM402) [side 1] + H2O (WATER) [side 1]
Mass and charge balanced. Transport between compartments.

The same reaction in each source database:
- BiGG: ADP C10H12N5O10P2 [cytosol] + H+ [cytosol] + Phosphate [cytosol] + Dodecanoate (n-C12:0) [extracellular] = ATP C10H12N5O13P3 [cytosol] + Dodecanoate (n-C12:0) [cytosol] + H2O H2O [cytosol]
- VMH: Water [cytosol] + ATP [cytosol] + laurate [cytosol] => h [cytosol] + ADP [cytosol] + hydrogenphosphate [cytosol] + laurate [extracellular]

Names: ATP-binding Cassette (ABC)
EC numbers: 3.A.1.211.1
Source identifiers: BiGG r1528, VMH DDCAFATP
MetaNetX MNXR105499
